[missing figure legend]
JMJD8 Promotes Malignant Progression of Lung Cancer by Maintaining EGFR Stability and EGFR/PI3K/AKT Pathway Activation. Bo Zhang, et al. J Cancer. 2021;12(4):976-987. PMC7797639, F7

Text mining of the figure suggests these Homo sapiens genes: EGF, EGFR, JMJD8
